A biochemical reaction

Equation
CTP + D-Glucose 1-phosphate <=> Diphosphate + CDP-glucose

Compounds
* Diphosphate (C00013, H4P2O7)
* CTP (C00063, C9H16N3O14P3)
* D-Glucose 1-phosphate (C00103, C6H13O9P)
* CDP-glucose (C00501, C15H25N3O16P2)

Substrate-product pairs
* D-Glucose 1-phosphate / CDP-glucose (RC00002)

Pathways
* Starch and sucrose metabolism (map00500)
* Amino sugar and nucleotide sugar metabolism (map00520)
* Biosynthesis of various nucleotide sugars (map00541)
* Metabolic pathways (map01100)
* Biosynthesis of nucleotide sugars (map01250)

Modules
* CDP-Tyv biosynthesis, Glc-1P => CDP-Par => CDP-Tyv (M01029)
* CDP-Abe biosynthesis, Glc-1P => CDP-Abe (M01030)
* CDP-Asc biosynthesis, Glc-1P => CDP-Asc (M01031)

The reaction described above: CTP:alpha-D-glucose-1-phosphate cytidylyltransferase
KEGG reaction R00956

Enzymes
* glucose-1-phosphate cytidylyltransferase (EC 2.7.7.33)

Orthologs
* glucose-1-phosphate cytidylyltransferase (rfbF, K00978)

Cross-references
* RHEA: 18216
